RPS9A (SGD:S000006002)
GO-CAM causal activity model. Organism: Saccharomyces cerevisiae S288C.

Annotated activities:
- RPS9A acts in ascospore wall assembly [mutant phenotype: PMID 39817510]
- RPS9A acts in maturation of SSU-rRNA from tricistronic rRNA transcript (SSU-rRNA, 5.8S rRNA, LSU-rRNA) [genetic interaction: PMID 16246728]
- RPS9A has rRNA binding [mutant phenotype: PMID 16540469]
- RPS9A has structural constituent of ribosome [direct assay: PMID 6814480]
Other statements:
- RPS9A (located in cytoplasm) [high throughput direct assay: PMID 11914276]
- RPS9A (part of 90S preribosome) [high throughput direct assay: PMID 12150911]
- RPS9A (part of cytosolic small ribosomal subunit) [direct assay: PMID 6814480]
- RPS9A (part of small-subunit processome) [direct assay: PMID 15590835]